VPS41 (SGD:S000002487)
GO-CAM causal activity model. Organism: Saccharomyces cerevisiae S288C.

Annotated activities:
- VPS41 acts in vacuolar protein processing [PMID 9159129]
- VPS41 acts in vesicle-mediated transport [PMID 12730205]
- VPS41 acts in vacuole fusion, non-autophagic [PMID 10944212]
- VPS41 acts in protein transport [PMID 9184222]
- VPS41 acts in regulation of SNARE complex assembly [PMID 18385512]
- VPS41 acts in macroautophagy [PMID 19793921]
- VPS41 acts in cytoplasm to vacuole targeting by the Cvt pathway [PMID 19793921]
- VPS41 acts in piecemeal microautophagy of the nucleus [PMID 18701704]
- VPS41 acts in vacuole organization [PMID 9111041]
- VPS41 acts in obsolete vesicle tethering [PMID 27307091]
- VPS41 has small GTPase binding; input YPT7 [PMID 21325627]
Other statements:
- VPS41 (contributes to phosphatidylinositol binding) [PMID 16601699]
- VPS41 (located in endosome) [PMID 14562095]
- VPS41 (located in fungal-type vacuole membrane) [PMID 26928762]
- VPS41 (part of HOPS complex) [PMID 10944212]